# Dopamine + Betalamic acid <=> Miraxanthin-V + H2O
KEGG reaction R08835

Equation:
Dopamine + Betalamic acid <=> Miraxanthin-V + H2O

Compounds:
  H2O (C00001, H2O)
  Dopamine (C03758, C8H11NO2)
  Betalamic acid (C08538, C9H9NO5)
  Miraxanthin-V (C08557, C17H18N2O6)

Substrate-product pairs:
  Dopamine / Miraxanthin-V (RC01859)
  Betalamic acid / Miraxanthin-V (RC02353)

Pathways:
  Betalain biosynthesis (map00965)
  Biosynthesis of secondary metabolites (map01110)

Comment:
  spontaneous

References:
  Schliemann W et al. The decisive step in betaxanthin biosynthesis is a spontaneous reaction1 Plant Physiol 119:1217-32 (1999) PMID:10198080
